Relations of Homo sapiens HOXD4 in Comparative Toxicogenomics Database, through Pathway Commons
Pathway Commons computed the links between genes from records about chemicals. Many just mean that two genes share a chemical or a treatment in the cited papers.

HOXD4 has its expression controlled by BMP4 [PMID 34480604]; EGF [PMID 34480604]; FGF1 [PMID 34480604]; FGF2 [PMID 34480604]; FGF9 [PMID 34480604]; HGF [PMID 34480604]; INHBA [PMID 34480604]; WNT3A [PMID 34480604].
HOXD4 is affected by CGP 52608 [PMID 28238834]; CHIR 99021 [PMID 34480604]; L-ascorbic acid [PMID 34480604]; L-ascorbic acid 2-phosphate [PMID 34480604]; XAV939 [PMID 34480604]; aflatoxin B1 [PMID 27153756]; all-trans-retinoic acid [PMID 16757478, 19897914, 21934132, 28689802]; amosite asbestos [PMID 29626692]; amphotericin B [PMID 28534445]; arotinoid acid [PMID 34480604]; belinostat [PMID 27188386]; benzo[a]pyrene [PMID 27901495]; bisphenol A [PMID 31601247]; caffeine [PMID 35688186]; cortisol [PMID 34480604]; crocidolite asbestos [PMID 29626692]; indometacin [PMID 24737281]; nickel atom [PMID 24768652]; paracetamol [PMID 26690555, 33387578]; sodium arsenite [PMID 20371982]; triclosan [PMID 30510588]; valproic acid [PMID 29154799]; vorinostat [PMID 27188386].
HOXD4 is in a complex with RORA.